1,8-Cineol (cpd06735) in ModelSEED biochemistry

formula C10H18O, charge 0, mass 154.0; SMILES CC1(C)O[C@]2(C)CC[C@H]1CC2; InChIKey WEEGYLXZBRQIMU-WAAGHKOSSA-N

Synonyms: 1,3,3-TRIMETHYL-2-OXABICYCLO[2.2.2]OCTANE; 1,3,3-trimethyl-2-oxabicyclo[2.2.2]octane; 1,8-Cineole; 1,8-cineole; 1,8-epoxy-p-menthane; 1,8-oxido-p-menthane; Eucalyptol; Zineol

KEGG C09844; MetaCyc CPD-4261; ChEBI 27961

Formed in:
- (L)-alpha-Terpineol <=> 1,8-Cineol (rxn04284, EC 4.2.3.-)
- H2O + Geranyldiphosphate <=> PPi + 1,8-Cineol (rxn16811, EC 4.2.3.108)
- H2O + Neryl diphosphate <=> PPi + 1,8-Cineol (rxn54132)
Consumed in:
- 1,8-Cineol <=> 6-endo-Hydroxycineole (rxn15787)
- NADPH + O2 + H+ + 1,8-Cineol => H2O + NADP + 2-exo-hydroxy-1,8-cineole (rxn23407, EC 1.14.13.-)
- NADPH + O2 + H+ + 1,8-Cineol => H2O + NADP + 2-endo-hydroxy-1,8-cineole (rxn23410, EC 1.14.13.-)
- O2 + 2 H+ + 1,8-Cineol => H2O + 6-endo-Hydroxycineole (rxn23932)
- NADPH + O2 + H+ + 1,8-Cineol => H2O + NADP + 6-endo-Hydroxycineole (rxn39921, EC 1.14.13.156)
- NADPH + O2 + H+ + 1,8-Cineol => H2O + NADP + 2-exo-Hydroxy-1,8-cineole (rxn39991, EC 1.14.13.157)
- O2 + 1,8-Cineol + Donor-H2 <=> H2O + 6-endo-Hydroxycineole + Acceptor (rxn40812)
- O2 + 1,8-Cineol + Reduced flavin <=> H2O + H+ + Flavin + 2-exo-hydroxy-1,8-cineole (rxn42354, EC 1.14.14.56)
- O2 + 2 H+ + 1,8-Cineol + Reduced-flavodoxins <=> H2O + 2-endo-hydroxy-1,8-cineole + Oxidized-flavodoxins (rxn43438, EC 1.14.14.133)
- O2 + 1,8-Cineol + reduced [NADPH--hemoprotein reductase] <=> H2O + H+ + 2-exo-hydroxy-1,8-cineole + oxidized [NADPH--hemoprotein reductase] (rxn50109)
- O2 + 1,8-Cineol + Reduced flavodoxin <=> H2O + H+ + Oxidized flavodoxin + 2-endo-hydroxy-1,8-cineole (rxn50110)